EC 3.1.21.2: deoxyribonuclease IV (BRENDA) (part 2 of 2)
Reaction: Endonucleolytic cleavage of ssDNA at apurinic/apyrimidinic sites to 5'-phosphooligonucleotide end-products

Wang, W.W.; Zhou, H.; Xie, J.J.; Yi, G.S.; He, J.H.; Wang, F.P.; Xiao, X.; Liu, X.P. Thermococcus eurythermalis endonuclease IV can cleave various apurinic/apyrimidinic site analogues in ssDNA and dsDNA (2018), Int. J. Mol. Sci., 20, 69.
Organisms: Thermococcus eurythermalis
Substrates and products: double-stranded DNA + H2O -> ? (the enzyme can cleave various apurinic/apyrimidinic site analogues in ssDNA and dsDNA. The apurinic/apyrimidinic endonuclease activity can incise DNA 5' to various apurinic/apyrimidinic site analogues, including the alkane chain Spacer and polyethylene glycol Spacer. The efficient cleavage at apurinic/apyrimidinic sites requires 2 or more normal nucleotides existing at the 5'-terminus. The enzyme also possesses 3'-exonuclease activity for removing 3'-blocking groups and normal nucleotides)
KM: Km and kcat for cleaving ssDNAs containing dSpacer and Spacer C3, C4, C6, C12, 9, 18 are calculated by double reciprocal plotting using the initial reaction rates at various substrate concentrations
Names used: EndoIV; endonuclease IV